Metaproterenol polistirex (USAN)
KEGG drug D04954

## Efficacy
Bronchodilator, beta2-Adrenergic receptor agonist

## Targets
ADRB2

## Pathways of the targets
cAMP signaling pathway (hsa04024)
Neuroactive ligand-receptor interaction (hsa04080)

## Interactions
Drug interaction

## Class
Cardiovascular agent
DG01456  Adrenergic receptor agonist
DG01455  beta-Adrenergic receptor agonist
DG01452  beta2-Adrenergic receptor agonist

## Classification
Anatomical Therapeutic Chemical (ATC) classification > R RESPIRATORY SYSTEM > R03 DRUGS FOR OBSTRUCTIVE AIRWAY DISEASES > R03A ADRENERGICS, INHALANTS > R03AB Non-selective beta-adrenoreceptor agonists > R03AB03 Orciprenaline
Anatomical Therapeutic Chemical (ATC) classification > R RESPIRATORY SYSTEM > R03 DRUGS FOR OBSTRUCTIVE AIRWAY DISEASES > R03C ADRENERGICS FOR SYSTEMIC USE > R03CB Non-selective beta-adrenoreceptor agonists > R03CB03 Orciprenaline
Drug groups > Cardiovascular agent > DG01456  Adrenergic receptor agonist > DG01455  beta-Adrenergic receptor agonist > DG01452  beta2-Adrenergic receptor agonist > DG01044  Orciprenaline
Target-based classification of drugs > G Protein-coupled receptors > Rhodopsin family > Adrenaline > ADRB2

## Comment
ATC code: R03AB03 R03CB03
Chemical structure group: DG01044

## Cross-references
PubChem: 47206699
